Text mining of the figure suggests these Homo sapiens genes: VSIG4, C3, NLRP3, PDK2

Caption: Illustration of VSIG4 functions. In host defense against bloodstream infections,VSIG4 recognizes C3b and helps macrophages phagocytose C3b- or iC3b-tagged pathogens (bacteria, viruses, fungi, etc.). In a variety of complement activation-dependent inflammatory diseases, VSIG4 delivers anti-inflammatory signals by binding C3b to prevent the alternative pathway of complement activation. VSIG4 also inhibits macrophage M1 activation by regulating inflammasome activation and pyruvate metabolism. VSIG4 also inhibits T-cell activation, proliferation, and IL-2 production upon binding to an unknown ligand on T cells.
Paper: V-Set and immunoglobulin domain containing (VSIG) proteins as emerging immune checkpoint targets for cancer immunotherapy. Xia Zhou, et al. Front Immunol. 2022;13:938470. PMC9520664, F1
Pathway figure: V-Set and immunoglobulin domain containing (VSIG) proteins as emerging immune checkpoint targets for cancer immunotherapy
